LPS lipid A biosynthesis in Brevibacillus brevis (strain 47 / JCM 6285 / NBRC 100599)

Class: Bacterial outer membrane biogenesis

Member: Bifunctional protein GlmU, gene glmU (BBR47_00980), UniProt C0ZHD4, EC 2.7.7.23, 2.3.1.157
  alpha-D-glucosamine 1-phosphate + acetyl-CoA = N-acetyl-alpha-D-glucosamine 1-phosphate + CoA + H(+) [RHEA:13725]
  N-acetyl-alpha-D-glucosamine 1-phosphate + UTP + H(+) = UDP-N-acetyl-alpha-D-glucosamine + diphosphate [RHEA:13509]
  Cofactors: Mg(2+)
  Location: Cytoplasm
  Function: Catalyzes the last two sequential reactions in the de novo biosynthetic pathway for UDP-N-acetylglucosamine (UDP-GlcNAc). The C-terminal domain catalyzes the transfer of acetyl group from acetyl coenzyme A to glucosamine-1-phosphate (GlcN-1-P) to produce N-acetylglucosamine-1-phosphate (GlcNAc-1-P), which is converted into UDP-GlcNAc by the transfer of uridine 5-monophosphate (from uridine 5-triphosphate), a reaction catalyzed by the N-terminal domain.
  Evidence for the pathway: by sequence model
